NK cell
Atlas of Inflammation Resolution. Organism: Homo sapiens.

Reactions and influences:
1. LCP2 {phosphorylated} [nkcell] => LCP2 [nkcell] (catalysed by KLRD1:KLRC1:PTPN11:HLA-E [nkcell]; PMID 25929249, 15668918)
2. MAP2K1 [nkcell] => MAP2K1 {phosphorylated} [nkcell] (catalysed by PAK1 [nkcell]; PMID 11907067)
3. MAP2K1 {phosphorylated} [nkcell] => MAPK1 {phosphorylated} [nkcell] (PMID 11907067)
4. MAPK1 {phosphorylated} [nkcell] activates Release of cytokines (PMID 11907067)
5. KIR2DS2:TYROBP [nkcell] => KIR2DS2:TYROBP [nkcell] (catalysed by LCK [nkcell], FYN [nkcell]; PMID 16709819)
6. KIR2DS2:TYROBP [nkcell] => ZAP70 [nkcell] (PMID 11015446, 30224819)
7. KIR2DS2:TYROBP [nkcell] => SYK [nkcell] (PMID 15884055, 30224819)
8. LAT [nkcell] => LAT {phosphorylated} [nkcell] (catalysed by ZAP70 [nkcell]; PMID 16467082, 15972651)
9. SHC2 [nkcell] => SHC2 {phosphorylated} [nkcell] (catalysed by ZAP70 [nkcell], SYK [nkcell]; PMID 10911019)
10. LAT {phosphorylated} [nkcell] => PLCG1 [nkcell] (PMID 15972651)
11. PLCG1 [nkcell] activates calcium-mediated signaling [nkcell] (PMID 15972651, 27221712)
12. calcium-mediated signaling [nkcell] activates PPP3CA [nkcell] (PMID 15972651, 27221712)
13. NFATC1 {phosphorylated} [nkcell] => NFATC1 [nkcell] (catalysed by PPP3CA [nkcell]; PMID 27221712, 16393972)
14. NFATC1 [nkcell] activates Release of cytokines (PMID 27221712, 16393972)
15. NCR1:FCER1G:CD247 [nkcell] => NCR1:FCER1G:CD247 [nkcell] (catalysed by FYN [nkcell])
16. NCR1:FCER1G:CD247 [nkcell] activates SYK [nkcell] (PMID 26915066, 31134055)
17. NCR1:FCER1G:CD247 [nkcell] activates ZAP70 [nkcell]
18. SHC2:GRB2 [nkcell] activates mapk signaling pathway [nkcell] (PMID 9973481)
19. mapk signaling pathway [nkcell] activates Release of cytokines (PMID 34098947)
20. VAV3 [nkcell] => VAV3 {phosphorylated} [nkcell] (catalysed by ITGAL:ITGB2:ICAM1 [nkcell], SYK:PIK3CA [nkcell]; PMID 15365099)
21. VAV3 {phosphorylated} [nkcell] => VAV3 [nkcell] (catalysed by PTPN6:KIR3DL2:HLA-A [nkcell], PTPN6:KIR3DL1:HLA-B [nkcell], PTPN6:KIR2DL1:HLA:A [nkcell], PIP3 [nkcell]; PMID 30813924, 30698860, 22772445)
22. VAV3 {phosphorylated} [nkcell] => RAC1 [nkcell]
23. RAC1 [nkcell] => PAK1 [nkcell] (PMID 11907067)
24. NCR1 [nkcell] => NCR1:FCER1G:CD247 [nkcell] (catalysed by FCER1G [nkcell], CD247 [nkcell]; PMID 31134055)
25. NCR3 [nkcell] => NCR1:FCER1G:CD247 [nkcell] (catalysed by CD247 [nkcell], FCER1G [nkcell]; PMID 31134055)
26. PTPN6:HLA-B:KLR3DL1 [cytosol] activates PTPN6:KIR3DL1:HLA-B [nkcell] (PMID 30698860)
27. PTPN6:HLA-A:KIR3DL3 [cytosol] activates PTPN6:KIR3DL2:HLA-A [nkcell] (PMID 33049053, 30698860)
28. PTPN6:KIR2DL1:HLA-C [cytosol] activates PTPN6:KIR2DL1:HLA:A [nkcell] (PMID 22772445)
29. KLRC1:HLA-E:KLRD1 [cytosol] activates KLRD1:KLRC1:HLA-E [nkcell] (PMID 21800130)
30. KLRD1:KLRC1:HLA-E:PTPN11 [cytosol] activates KLRD1:KLRC1:PTPN11:HLA-E [nkcell] (PMID 21800130, 15668918)
31. TYROBP:KIR2DS2:HLA-C:KLRC2:KLRD1:HLA-E:NCR2 [cytosol] activates KIR2DS2:TYROBP [nkcell] (PMID 15884055, 12205470, 23189078, 25384219)
32. KLRC4-KLRK1:MICA:ULBP3:HCST [cytosol] activates NKG2D:DAP10 [nkcell] (PMID 12740575, 29599246)
33. PIK3CA:NKG2D:DAP10 [cytosol] activates NKG2D:DAP10 [nkcell] (PMID 19454690)
34. NKG2D:DAP10 [nkcell] => GRB2 [nkcell] (PMID 30813924)
35. NKG2D:DAP10 [nkcell] => PIK3CA [nkcell] (PMID 19454690)
36. PIK3CA [nkcell] activates RAC1 [nkcell] (PMID 19454690)
37. PIK3CA [nkcell] => PIP3 [nkcell] (PMID 30813924)
38. CD28:CD244:SH2D1A:FYN [cytosol] activates SH2D1A:FYN:CD28:CD244 [nkcell] (PMID 15607804)
39. SH2D1A:FYN:CD28:CD244 [nkcell] activates nk cell response [nkcell] (PMID 15607804)
40. CD48:CD244 [cytosol] activates CD28:CD244 [nkcell] (PMID 18056340, 15905190)
41. SH2D1A:CD28:CD244 [cytosol] activates CD28:CD244:SH2D1A [nkcell]
42. CD28:CD244:SH2D1B [cytosol] activates CD28:CD244:SH2D1B [nkcell] (PMID 18056340)
43. CD28:CD244:SH2D1B [nkcell] inhibits nk cell response [nkcell] (PMID 18056340)
44. HLA-B:KIR3DL1 [cytosol] activates HLA-B:KLR3DL1 [nkcell] (PMID 30698860, 20061407)
45. HLA-A:KIR3DL3 [cytosol] activates HLA-A:KIR3DL3 [nkcell] (PMID 30698860, 33049053)
46. HLA-C:KIR2DL1 [cytosol] activates KIR2DL1:HLA-C [nkcell] (PMID 22772445)
47. HLA-E:KLRC1 [cytosol] activates KLRC1:HLA-E [nkcell] (PMID 21800130)
48. Hetrodimer:ICAM1 [cytosol] activates ITGAL:ITGB2:ICAM1 [nkcell] (PMID 15365099)
49. HLA-C:KIR2DS2 [cytosol] activates KIR2DS2:HLA-C [nkcell] (PMID 23189078)
50. KLRC2:KLRD1:HLA-E [cytosol] activates KLRC2:KLRD1:HLA-E [nkcell] (PMID 25384219)
51. MICA:ULBP3:KLRC4-KLRK1 [cytosol] activates KLRC4-KLRK1:MICA:ULBP3 [nkcell] (PMID 29599246)

Genes: VAV3, PTPN6, PTPN11, LCP2, RAC1, PAK1, MAP2K1, MAPK1, TYROBP, LCK, FYN, ZAP70, KLRC2, KLRD1, NCR2, HLA-C, HLA-E, SYK, LAT, PLCG1, PPP3CA, NFATC1, SHC2, GRB2, PIK3CA, HCST, MICA, ULBP3, SH2D1A, CD48, SH2D1B, FCER1G, CD247, HLA-B, KIR3DL1, HLA-A, KIR3DL2, ICAM1, ITGAL, ITGB2

Small molecules and drugs: PIP3

Outcomes and processes: nk cell response, calcium-mediated signaling, mapk signaling pathway